Pathway: L-valine biosynthesis
Organism: Pisum sativum (Garden pea) (Lathyrus oleraceus)

Class: Amino-acid biosynthesis

Sub-pathway: L-valine from pyruvate
Step 2 of 4: Ketol-acid reductoisomerase, chloroplastic, gene PGAAIR, UniProt O82043, EC 1.1.1.86
  (2R)-2,3-dihydroxy-3-methylbutanoate + NADP(+) = (2S)-2-acetolactate + NADPH + H(+) [RHEA:22068]
  (2R,3R)-2,3-dihydroxy-3-methylpentanoate + NADP(+) = (S)-2-ethyl-2-hydroxy-3-oxobutanoate + NADPH + H(+) [RHEA:13493]
  Cofactors: Mg(2+)
  Location: Plastid, chloroplast
